GS9667
Type: synthetic organic

Targets:
A1 receptor [ADORA1] (agonist, selective; pKi 7.3; human; PMID 19012505)
A2A receptor [ADORA2A] (agonist, selective; pKi 5.0; human; PMID 19012505)
A2B receptor [ADORA2B] (agonist, selective; pKi 4.3; human; PMID 19012505)
A3 receptor [ADORA3] (agonist, selective; pKi 6.0; human; PMID 19012505)